IRX1: pathway-derived functional interactions
Reactome functional interaction network. Organism: Homo sapiens.

IRX1 is acted on by [expression control] CTBP2, SUZ12.